A KEGG ortholog group

[Functional classification]
KEGG Orthology (KO) > Brite Hierarchies > Protein families: signaling and cellular processes > Exosome
KEGG Orthology (KO) > Brite Hierarchies > Protein families: signaling and cellular processes > Cell adhesion molecules
KEGG Orthology (KO) > Brite Hierarchies > Protein families: signaling and cellular processes > CD molecules
Exosome > Exosomal proteins > Exosomal proteins of melanoma cells
Cell adhesion molecules > Immunoglobulin superfamily > this ortholog
CD molecules > Proteins

This ortholog is melanoma cell adhesion molecule.
KEGG ortholog K06534
Symbol: MCAM, CD146

[Genes in model organisms]
Homo sapiens (human): MCAM
Mus musculus (house mouse): Mcam
Rattus norvegicus (rat): Mcam
Danio rerio (zebrafish): mcamb, mcama

[References]
Johnson JP et al. The progression associated antigen MUC18: a unique member of the immunoglobulin supergene family. Melanoma Res 3:337-40 (1993) PMID:8292890
